Organism: Arabidopsis thaliana
Source: PlantGSEA

Genes (32):
AT5G01250, GH3.3, AT3G62710, AT5G47000, AT5G08350, AT5G19580, AT2G10970, CYP98A8, AT2G47050, AT2G16730, RGA1, PGA4, AT3G22910, AT3G07820, AT1G51250, AT3G01270, OTLD1, PPME1, AT1G06000, AT14A, RALFL26, AT3G28750, VGDH1, FRO7, PSY,
VGD1, GRP18, SIP2, AT3G14040, AT3G07850, sks14, AGT

Down-regulated upon EIN5mutation (ein5-6) (TableS1 PubmedID:18486559)

Gene list: GREGORY_EIN5-MUTATION_DN
MicroRNAs (miRNAs) and small interfering RNAs (siRNAs) are abundant endogenous small RNAs (smRNAs) that control transcript expression through posttranscriptional gene silencing. Here, we show that concomitant loss of XRN4/EIN5, a 5-3 exoribonuclease, and ABH1/CBP80, a subunit of the mRNA cap binding complex, results in Arabidopsis plants manifesting myriad developmental defects. We find that ABH1/CBP80 is necessary to obtain proper mature miRNA levels, which suggests this protein affects the miRNA-mediated RNA silencing pathway. Additionally, we show that XRN4/EIN5 affects the levels of a smRNA class that is processed from both sense and antisense strands of 130 endogenous transcripts that apparently are converted to double-stranded RNA (dsRNA) and subsequently processed. We find that the parent transcripts of these smRNAs accumulate in an uncapped form upon loss of XRN4/EIN5, which suggests that uncapped endogenous transcripts can become smRNA biogenesis substrates. Overall, our results reveal unexpected connections between RNA metabolism and silencing pathways
Authors: Liming Lai and Xijin Ge
Collection: Literature
